Organism: Escherichia coli K-12 MG1655
General function: transcription, DNA-templated
Specific function: Functions in complex with FlhD as a master transcriptional regulator that regulates transcription of several flagellar and non-flagellar operons by binding to their promoter region. Activates expression of class 2 flagellar genes, including fliA, which is a flagellum-specific sigma factor that turns on the class 3 genes. Also regulates genes whose products function in a variety of physiological pathways.

Gene Ontology:
Function: bacterial-type flagellum organization; cytoplasm; DNA binding; positive regulation of transcription, DNA-templated; regulation of bacterial-type flagellum assembly; transcription, DNA-templated; zinc ion binding

Protein: Flagellar transcriptional regulator FlhC (flhC, b1891, UniProt P0ABY7)